# NOTCH1 (notch receptor 1)

Organism: Homo sapiens
Source: OmniPath curated transcription factor targets

Targets, with the resources that list them (2):
- HEY1 (hes related family bHLH transcription factor with YRPW motif 1): CollecTRI, GOA, KEGG, Pavlidis2021, SIGNOR, TFactS; PMID 10964718, 11486044, 11486045, 11971902, 12814948, 14739937, 20007915, 21956839
- RABGAP1L (RAB GTPase activating protein 1 like): KEGG
